Ortholog: scavenger receptor class F member 2
KEGG ortholog K24319
Symbol: SCARF2

[Diseases]
* Van den Ende-Gupta syndrome (H01886)

[Functional classification]
* KEGG Orthology (KO) > Brite Hierarchies > Protein families: signaling and cellular processes > Domain-containing proteins not elsewhere classified
* Domain-containing proteins not elsewhere classified > Laminin domain-containing proteins > Laminin EGF-like domain-containing proteins

[Genes in model organisms]
* Homo sapiens (human): SCARF2
* Mus musculus (house mouse): Scarf2
* Rattus norvegicus (rat): Scarf2
* Danio rerio (zebrafish): scarf2

[References]
* Ishii J et al. SREC-II, a new member of the scavenger receptor type F family, trans-interacts with SREC-I through its extracellular domain. J Biol Chem 277:39696-702 (2002) doi:10.1074/jbc.M206140200
